FBXO28 (F-box protein 28)
Signalling relations curated in SPIKE. Organism: Homo sapiens.

Interacts with: TRAF2 (IP) [PMID 16189514, 16713569]